A KEGG ortholog group

[Reactions catalysed]
- 2 Reduced ferredoxin + Acetyl-CoA + CO2 + 2 H+ <=> 2 Oxidized ferredoxin + Pyruvate + CoA (R01196)
- 2 Oxidized ferredoxin + 2-Oxobutanoate + CoA <=> 2 Reduced ferredoxin + Propanoyl-CoA + CO2 + 2 H+ (R01199)
- 3-Methyl-2-oxobutanoic acid + CoA + 2 Oxidized ferredoxin <=> 2-Methylpropanoyl-CoA + CO2 + 2 Reduced ferredoxin + H+ (R07160)
- 2,4-Diamino-6-nitrotoluene <=> 2,4-Diamino-6-hydroxylaminotoluene (R08034)
- 4-Methyl-2-oxopentanoate + CoA + 2 Oxidized ferredoxin <=> 3-Methylbutanoyl-CoA + CO2 + 2 Reduced ferredoxin + H+ (R08566)
- (S)-3-Methyl-2-oxopentanoic acid + CoA + 2 Oxidized ferredoxin <=> (S)-2-Methylbutanoyl-CoA + CO2 + 2 Reduced ferredoxin + H+ (R08567)

[Pathways]
- Glycolysis / Gluconeogenesis (map00010)
- Citrate cycle (TCA cycle) (map00020)
- Valine, leucine and isoleucine degradation (map00280)
- Pyruvate metabolism (map00620)
- Nitrotoluene degradation (map00633)
- Propanoate metabolism (map00640)
- Butanoate metabolism (map00650)
- Methane metabolism (map00680)
- Carbon fixation pathways in prokaryotes (map00720)
- Metabolic pathways (map01100)
- Biosynthesis of secondary metabolites (map01110)
- Microbial metabolism in diverse environments (map01120)
- Carbon metabolism (map01200)
- 2-Oxocarboxylic acid metabolism (map01210)

[Modules]
- Pyruvate oxidation, pyruvate => acetyl-CoA (M00307)

[Functional classification]
- Enzymes > 1. Oxidoreductases > 1.2  Acting on the aldehyde or oxo group of donors > 1.2.7  With an iron-sulfur protein as acceptor > 1.2.7.1  pyruvate synthase (ferredoxin)
- Enzymes > 1. Oxidoreductases > 1.2  Acting on the aldehyde or oxo group of donors > 1.2.7  With an iron-sulfur protein as acceptor > 1.2.7.7  3-methyl-2-oxobutanoate dehydrogenase (ferredoxin)
- Enzymes of 2-oxocarboxylic acid metabolism [br01601.html] > 2-Oxoacid oxidizing enzymes

Name of this ortholog: 2-oxoisovalerate/pyruvate ferredoxin oxidoreductase gamma subunit
KEGG ortholog K00189
Symbol: vorG, porG
EC: 1.2.7.7, 1.2.7.1

[Cross-references]
- COG: COG1014
- GO: 0043807 0019164

[References]
- Heider J et al. Characterization of 2-ketoisovalerate ferredoxin oxidoreductase, a new and reversible coenzyme A-dependent enzyme involved in peptide fermentation by hyperthermophilic archaea. J Bacteriol 178:780-7 (1996) PMID:8550513 [P.furiosus]
- Kletzin A and Adams MW. Molecular and phylogenetic characterization of pyruvate and 2-ketoisovalerate ferredoxin oxidoreductases from Pyrococcus furiosus and pyruvate ferredoxin oxidoreductase from Thermotoga maritima. J Bacteriol 178:248-57 (1996) PMID:8550425
